A KEGG ortholog group

[Pathways]
- Two-component system (map02020)

[Functional classification]
- KEGG Orthology (KO) > Brite Hierarchies > Protein families: signaling and cellular processes > Transporters
- Transporters > Major facilitator superfamily (MFS) > Drug transporters > Drug:H+ antiporter-2 (14 spanner) (DHA2) family

Name of this ortholog: MFS transporter, DHA2 family, multidrug resistance protein
KEGG ortholog K18326
Symbol: mdtD

[Genes in model organisms]
- Escherichia coli K-12 MG1655: mdtD

[Cross-references]
- COG: COG0477
- TC: 2.A.1.3.26

[References]
- Baranova N and Nikaido H. The baeSR two-component regulatory system activates transcription of the yegMNOB (mdtABCD) transporter gene cluster in Escherichia coli and increases its resistance to novobiocin and deoxycholate. J Bacteriol 184:4168-76 (2002) PMID:12107134
- Depardieu F et al. Modes and modulations of antibiotic resistance gene expression. Clin Microbiol Rev 20:79-114 (2007) PMID:17223624
